cylindrospermopsin biosynthesis (MetaCyc pathway; reactions matched in BKMS-react)

1. L-arginine + glycine = L-ornithine + guanidinoacetate
   enzyme: glycine amidinotransferase (EC 2.1.4.1) [Homo sapiens GATM; Mus musculus Gatm]
   note: natural substrates
   ids: KEGG R00565; MetaCyc GLYCINE-AMIDINOTRANSFERASE-RXN; SABIO-RK 975; BRENDA BR43955
2. L-arginine + (4E,6E,9S,10E)-12-guanidino-9-hydroxy-10-methyl-3-oxododeca-4,6,10-trienoyl-[CyrF PKS] = L-ornithine + desulfo-7-deoxycylindrospermopsin + holo acp domain within a [polyketide synthase]
   enzyme:  (EC 2.1.4)
   note: natural substrates, generic, polymer, protein
   ids: MetaCyc RXN-20450
3. 7-deoxycylindrospermopsin + 2-oxoglutarate + O2 = cylindrospermopsin + succinate + CO2
   enzyme: 7-deoxycylindrospermopsin hydroxylase (EC 1.14.11.70)
   note: natural substrates
   ids: MetaCyc RXN-20448; BRENDA BR52981
4. 7-deoxycylindrospermopsin + 2-oxoglutarate + O2 = 7-epi-cylindrospermopsin + succinate + CO2
   enzyme: 7-deoxycylindrospermopsin hydroxylase (EC 1.14.11.70)
   note: natural substrates
   ids: MetaCyc RXN-20454; BRENDA BR52982
5. 3'-phosphoadenylyl-sulfate + desulfo-7-deoxycylindrospermopsin = adenosine 3,5'-bisphosphate + 7-deoxycylindrospermopsin + H+
   enzyme:  (EC 2.8.2)
   note: natural substrates
   ids: MetaCyc RXN-20449
6. S-adenosyl-L-methionine + guanidinoacetyl-[polyketide synthase] + malonyl-CoA + NADPH + H+ = (2E)-4-guanidino-2-methyl-but-2-enoyl-[CyrB PKS] + CO2 + S-adenosyl-L-homocysteine + coenzyme A + H2O + NADP+
   enzyme:  (EC 2.3.1)
   note: natural substrates, generic, polymer, protein
   ids: MetaCyc RXN-20451
7. (2E)-4-guanidino-2-methyl-but-2-enoyl-[CyrB PKS] + malonyl-CoA + NADPH + H+ = (4E,6E,9S,10E)-12-guanidino-9-hydroxy-10-methyl-3-oxododeca-4,6,10-trienoyl-[CyrF PKS] + CO2 + coenzyme A + H2O + NADP+
   enzyme:  (EC 2.3.1)
   note: natural substrates
   ids: MetaCyc RXN-20453
8. guanidinoacetate + holo acp domain within a [polyketide synthase] + ATP = guanidinoacetyl-[polyketide synthase] + AMP + diphosphate
   enzyme:  (EC 6.2.1)
   note: natural substrates, generic, polymer, protein
   ids: MetaCyc RXN-20452
Gene names in square brackets are Swiss-Prot proteins with that EC number.